Organism: Homo sapiens

Regulation collected from pathway and interaction resources:
1. SGK1 (Serine/threonine-protein kinase Sgk1) inhibits (majority of sources) or activates [this gene product] [BioGRID, HINT, HPRD, HPRD-phos, KEGG, NetworKIN, PhosphoPoint, PhosphoSite, REACH, RLIMS-P, SIGNOR, SPIKE, Wang, dbPTM, iPTMnet, phosphoELM; PMID 23589291, 16006511, 16716084, 19917253, 20525693, 11742982, 12911626, 18669648, 18691976, 18767875, 19413330, 19651622, 19664995, 20068231, 20166139, 20230923, 12729930, 15328345, 17570479, 15140763, 15677482, 20621254, 20730100, 27517916, 29487013, 32728395, 15586017, 16189514]
2. WNK1 (Serine/threonine-protein kinase WNK1) acts on [this gene product] [HINT, Lit-BM-17, dbPTM; PMID 20525693, 20936779, 26241057, 15328345, 18669648, 18691976]
3. WNK4 (Serine/threonine-protein kinase WNK4) acts on [this gene product] [dbPTM; PMID 15328345, 18669648, 18691976, 20525693]
4. PRKACA (cAMP-dependent protein kinase catalytic subunit alpha) inhibits [this gene product] [HPRD, PhosphoSite, SIGNOR, iPTMnet, phosphoELM; PMID 15677482, 30453017, 15328345]
5. SGK2 (Serine/threonine-protein kinase Sgk2) acts on [this gene product] [HPRD, PhosphoPoint, PhosphoSite, phosphoELM; PMID 11742982, 12911626, 15328345]
6. SGK3 (Serine/threonine-protein kinase Sgk3) acts on [this gene product] [HPRD, PhosphoPoint, PhosphoSite, iPTMnet, phosphoELM; PMID 11742982, 12911626, 15328345]
7. BIRC6+RPS27A complex activates [this gene product] [SIGNOR; PMID 34199813]
8. BIRC6+UBA52 complex activates [this gene product] [SIGNOR; PMID 34199813]
9. BIRC6+UBB complex activates [this gene product] [SIGNOR; PMID 34199813]
10. BIRC6+UBC complex activates [this gene product] [SIGNOR; PMID 34199813]
11. MYC (Myc proto-oncogene protein) inhibits [this gene product] [SPIKE; PMID 17093053]
12. NTRK1 (High affinity nerve growth factor receptor) acts on [this gene product] [HPRD, PhosphoPoint; PMID 16701206]
13. PRKAA1 (5'-AMP-activated protein kinase catalytic subunit alpha-1) acts on [this gene product] [PhosphoSite; PMID 21501591]
14. PRKAA1+PRKAA2+PRKAB1+PRKAB2+PRKAG1+PRKAG2+PRKAG3 complex activates [this gene product] [SIGNOR; PMID 21501591]
15. RPS27A+UBE2A complex activates [this gene product] [SIGNOR; PMID 34199813]
16. RPS27A+UBE2B complex activates [this gene product] [SIGNOR; PMID 34199813]
17. RPS27A+UBE2C complex activates [this gene product] [SIGNOR; PMID 34199813]
18. RPS27A+UBE2D1 complex activates [this gene product] [SIGNOR; PMID 34199813]
19. RPS27A+UBE2D2 complex activates [this gene product] [SIGNOR; PMID 34199813]
20. RPS27A+UBE2D3 complex activates [this gene product] [SIGNOR; PMID 34199813]
21. RPS27A+UBE2D4 complex activates [this gene product] [SIGNOR; PMID 34199813]
22. RPS27A+UBE2E1 complex activates [this gene product] [SIGNOR; PMID 34199813]
23. RPS27A+UBE2E2 complex activates [this gene product] [SIGNOR; PMID 34199813]
24. RPS27A+UBE2E3 complex activates [this gene product] [SIGNOR; PMID 34199813]
25. RPS27A+UBE2G1 complex activates [this gene product] [SIGNOR; PMID 34199813]
26. RPS27A+UBE2G2 complex activates [this gene product] [SIGNOR; PMID 34199813]
27. RPS27A+UBE2H complex activates [this gene product] [SIGNOR; PMID 34199813]
28. RPS27A+UBE2I complex activates [this gene product] [SIGNOR; PMID 34199813]
29. RPS27A+UBE2J1 complex activates [this gene product] [SIGNOR; PMID 34199813]
30. RPS27A+UBE2J2 complex activates [this gene product] [SIGNOR; PMID 34199813]
31. RPS27A+UBE2K complex activates [this gene product] [SIGNOR; PMID 34199813]
32. RPS27A+UBE2L3 complex activates [this gene product] [SIGNOR; PMID 34199813]
33. RPS27A+UBE2L5 complex activates [this gene product] [SIGNOR; PMID 34199813]
34. RPS27A+UBE2L6 complex activates [this gene product] [SIGNOR; PMID 34199813]
35. RPS27A+UBE2M complex activates [this gene product] [SIGNOR; PMID 34199813]
36. RPS27A+UBE2N complex activates [this gene product] [SIGNOR; PMID 34199813]
37. RPS27A+UBE2NL complex activates [this gene product] [SIGNOR; PMID 34199813]
38. RPS27A+UBE2Q1 complex activates [this gene product] [SIGNOR; PMID 34199813]
39. RPS27A+UBE2Q2 complex activates [this gene product] [SIGNOR; PMID 34199813]
40. RPS27A+UBE2R2 complex activates [this gene product] [SIGNOR; PMID 34199813]
41. RPS27A+UBE2S complex activates [this gene product] [SIGNOR; PMID 34199813]
42. RPS27A+UBE2T complex activates [this gene product] [SIGNOR; PMID 34199813]
43. RPS27A+UBE2U complex activates [this gene product] [SIGNOR; PMID 34199813]
44. RPS27A+UBE2V1 complex activates [this gene product] [SIGNOR; PMID 34199813]
45. RPS27A+UBE2V2 complex activates [this gene product] [SIGNOR; PMID 34199813]
46. RPS27A+UBE2W complex activates [this gene product] [SIGNOR; PMID 34199813]
47. RPS27A+UBE2Z complex activates [this gene product] [SIGNOR; PMID 34199813]
48. UBA52+UBE2A complex activates [this gene product] [SIGNOR; PMID 34199813]
49. UBA52+UBE2B complex activates [this gene product] [SIGNOR; PMID 34199813]
50. UBA52+UBE2C complex activates [this gene product] [SIGNOR; PMID 34199813]
51. UBA52+UBE2D1 complex activates [this gene product] [SIGNOR; PMID 34199813]
52. UBA52+UBE2D2 complex activates [this gene product] [SIGNOR; PMID 34199813]
53. UBA52+UBE2D3 complex activates [this gene product] [SIGNOR; PMID 34199813]
54. UBA52+UBE2D4 complex activates [this gene product] [SIGNOR; PMID 34199813]
55. UBA52+UBE2E1 complex activates [this gene product] [SIGNOR; PMID 34199813]
56. UBA52+UBE2E2 complex activates [this gene product] [SIGNOR; PMID 34199813]
57. UBA52+UBE2E3 complex activates [this gene product] [SIGNOR; PMID 34199813]
58. UBA52+UBE2G1 complex activates [this gene product] [SIGNOR; PMID 34199813]
59. UBA52+UBE2G2 complex activates [this gene product] [SIGNOR; PMID 34199813]
60. UBA52+UBE2H complex activates [this gene product] [SIGNOR; PMID 34199813]
61. UBA52+UBE2I complex activates [this gene product] [SIGNOR; PMID 34199813]
62. UBA52+UBE2J1 complex activates [this gene product] [SIGNOR; PMID 34199813]
63. UBA52+UBE2J2 complex activates [this gene product] [SIGNOR; PMID 34199813]
64. UBA52+UBE2K complex activates [this gene product] [SIGNOR; PMID 34199813]
65. UBA52+UBE2L3 complex activates [this gene product] [SIGNOR; PMID 34199813]
66. UBA52+UBE2L5 complex activates [this gene product] [SIGNOR; PMID 34199813]
67. UBA52+UBE2L6 complex activates [this gene product] [SIGNOR; PMID 34199813]
68. UBA52+UBE2M complex activates [this gene product] [SIGNOR; PMID 34199813]
69. UBA52+UBE2N complex activates [this gene product] [SIGNOR; PMID 34199813]
70. UBA52+UBE2NL complex activates [this gene product] [SIGNOR; PMID 34199813]
71. UBA52+UBE2Q1 complex activates [this gene product] [SIGNOR; PMID 34199813]
72. UBA52+UBE2Q2 complex activates [this gene product] [SIGNOR; PMID 34199813]
73. UBA52+UBE2R2 complex activates [this gene product] [SIGNOR; PMID 34199813]
74. UBA52+UBE2S complex activates [this gene product] [SIGNOR; PMID 34199813]
75. UBA52+UBE2T complex activates [this gene product] [SIGNOR; PMID 34199813]
76. UBA52+UBE2U complex activates [this gene product] [SIGNOR; PMID 34199813]
77. UBA52+UBE2V1 complex activates [this gene product] [SIGNOR; PMID 34199813]
78. UBA52+UBE2V2 complex activates [this gene product] [SIGNOR; PMID 34199813]
79. UBA52+UBE2W complex activates [this gene product] [SIGNOR; PMID 34199813]
80. UBA52+UBE2Z complex activates [this gene product] [SIGNOR; PMID 34199813]
81. UBB+UBE2A complex activates [this gene product] [SIGNOR; PMID 34199813]
82. UBB+UBE2B complex activates [this gene product] [SIGNOR; PMID 34199813]
83. UBB+UBE2C complex activates [this gene product] [SIGNOR; PMID 34199813]
84. UBB+UBE2D1 complex activates [this gene product] [SIGNOR; PMID 34199813]
85. UBB+UBE2D2 complex activates [this gene product] [SIGNOR; PMID 34199813]
86. UBB+UBE2D3 complex activates [this gene product] [SIGNOR; PMID 34199813]
87. UBB+UBE2D4 complex activates [this gene product] [SIGNOR; PMID 34199813]
88. UBB+UBE2E1 complex activates [this gene product] [SIGNOR; PMID 34199813]
89. UBB+UBE2E2 complex activates [this gene product] [SIGNOR; PMID 34199813]
90. UBB+UBE2E3 complex activates [this gene product] [SIGNOR; PMID 34199813]
91. UBB+UBE2G1 complex activates [this gene product] [SIGNOR; PMID 34199813]
92. UBB+UBE2G2 complex activates [this gene product] [SIGNOR; PMID 34199813]
93. UBB+UBE2H complex activates [this gene product] [SIGNOR; PMID 34199813]
94. UBB+UBE2I complex activates [this gene product] [SIGNOR; PMID 34199813]
95. UBB+UBE2J1 complex activates [this gene product] [SIGNOR; PMID 34199813]
96. UBB+UBE2J2 complex activates [this gene product] [SIGNOR; PMID 34199813]
97. UBB+UBE2K complex activates [this gene product] [SIGNOR; PMID 34199813]
98. UBB+UBE2L3 complex activates [this gene product] [SIGNOR; PMID 34199813]
99. UBB+UBE2L5 complex activates [this gene product] [SIGNOR; PMID 34199813]
100. UBB+UBE2L6 complex activates [this gene product] [SIGNOR; PMID 34199813]
101. UBB+UBE2M complex activates [this gene product] [SIGNOR; PMID 34199813]
102. UBB+UBE2N complex activates [this gene product] [SIGNOR; PMID 34199813]
103. UBB+UBE2NL complex activates [this gene product] [SIGNOR; PMID 34199813]
104. UBB+UBE2Q1 complex activates [this gene product] [SIGNOR; PMID 34199813]
105. UBB+UBE2Q2 complex activates [this gene product] [SIGNOR; PMID 34199813]
106. UBB+UBE2R2 complex activates [this gene product] [SIGNOR; PMID 34199813]
107. UBB+UBE2S complex activates [this gene product] [SIGNOR; PMID 34199813]
108. UBB+UBE2T complex activates [this gene product] [SIGNOR; PMID 34199813]
109. UBB+UBE2U complex activates [this gene product] [SIGNOR; PMID 34199813]
110. UBB+UBE2V1 complex activates [this gene product] [SIGNOR; PMID 34199813]
111. UBB+UBE2V2 complex activates [this gene product] [SIGNOR; PMID 34199813]
112. UBB+UBE2W complex activates [this gene product] [SIGNOR; PMID 34199813]
113. UBB+UBE2Z complex activates [this gene product] [SIGNOR; PMID 34199813]
114. UBC+UBE2A complex activates [this gene product] [SIGNOR; PMID 34199813]
115. UBC+UBE2B complex activates [this gene product] [SIGNOR; PMID 34199813]
116. UBC+UBE2C complex activates [this gene product] [SIGNOR; PMID 34199813]
117. UBC+UBE2D1 complex activates [this gene product] [SIGNOR; PMID 34199813]
118. UBC+UBE2D2 complex activates [this gene product] [SIGNOR; PMID 34199813]
119. UBC+UBE2D3 complex activates [this gene product] [SIGNOR; PMID 34199813]
120. UBC+UBE2D4 complex activates [this gene product] [SIGNOR; PMID 34199813]
121. UBC+UBE2E1 complex activates [this gene product] [SIGNOR; PMID 34199813]
122. UBC+UBE2E2 complex activates [this gene product] [SIGNOR; PMID 34199813]
123. UBC+UBE2E3 complex activates [this gene product] [SIGNOR; PMID 34199813]
124. UBC+UBE2G1 complex activates [this gene product] [SIGNOR; PMID 34199813]
125. UBC+UBE2G2 complex activates [this gene product] [SIGNOR; PMID 34199813]
126. UBC+UBE2H complex activates [this gene product] [SIGNOR; PMID 34199813]
127. UBC+UBE2I complex activates [this gene product] [SIGNOR; PMID 34199813]
128. UBC+UBE2J1 complex activates [this gene product] [SIGNOR; PMID 34199813]
129. UBC+UBE2J2 complex activates [this gene product] [SIGNOR; PMID 34199813]
130. UBC+UBE2K complex activates [this gene product] [SIGNOR; PMID 34199813]
131. UBC+UBE2L3 complex activates [this gene product] [SIGNOR; PMID 34199813]
132. UBC+UBE2L5 complex activates [this gene product] [SIGNOR; PMID 34199813]
133. UBC+UBE2L6 complex activates [this gene product] [SIGNOR; PMID 34199813]
134. UBC+UBE2M complex activates [this gene product] [SIGNOR; PMID 34199813]
135. UBC+UBE2N complex activates [this gene product] [SIGNOR; PMID 34199813]
136. UBC+UBE2NL complex activates [this gene product] [SIGNOR; PMID 34199813]
137. UBC+UBE2Q1 complex activates [this gene product] [SIGNOR; PMID 34199813]
138. UBC+UBE2Q2 complex activates [this gene product] [SIGNOR; PMID 34199813]
139. UBC+UBE2R2 complex activates [this gene product] [SIGNOR; PMID 34199813]
140. UBC+UBE2S complex activates [this gene product] [SIGNOR; PMID 34199813]
141. UBC+UBE2T complex activates [this gene product] [SIGNOR; PMID 34199813]
142. UBC+UBE2U complex activates [this gene product] [SIGNOR; PMID 34199813]
143. UBC+UBE2V1 complex activates [this gene product] [SIGNOR; PMID 34199813]
144. UBC+UBE2V2 complex activates [this gene product] [SIGNOR; PMID 34199813]
145. UBC+UBE2W complex activates [this gene product] [SIGNOR; PMID 34199813]
146. UBC+UBE2Z complex activates [this gene product] [SIGNOR; PMID 34199813]
147. Signalling regulators without a cited paper, each acts on [this gene product]: PRKAB1, PRKAG2 [PhosphoSite]; PRKX, PRKY [HPRD, PhosphoSite, phosphoELM]
148. Signalling regulators without a cited paper, each activates [this gene product]: TP73 [Wang]
149. CREB1 (Cyclic AMP-responsive element-binding protein 1) induces transcription of [this gene product] [ExTRI, NTNU.Curated, ReMap, DoRothEA confidence D; PMID 24147136]
150. CTNNB1 (Catenin beta-1) induces transcription of [this gene product] [TFactS; PMID 17273793]
151. FOXP3 (Forkhead box protein P3) regulates transcription of [this gene product] [HTRIdb; PMID 20554955]
152. SUPT3H (Transcription initiation protein SPT3 homolog) induces transcription of [this gene product] [TRRUST; PMID 8649367]
153. hsa-miR-3679-5p targets the mRNA of [this gene product] [miRTarBase; PMID 33748098]
154. hsa-miR-513a-5p targets the mRNA of [this gene product] [miRTarBase; PMID 31805126]
155. Phosphorylation at Ser342 by SGK1 [HPRD, KEA, PhosphoSite, SIGNOR, phosphoELM; PMID 11742982, 12911626, 15328345, 17570479]; WNK4 [dbPTM; PMID 15328345, 18669648, 20525693]; WNK1 [dbPTM; PMID 15328345, 18669648, 20525693]; SGK2 [HPRD, KEA, PhosphoSite, phosphoELM; PMID 11742982, 12911626, 15328345]; SGK3 [HPRD, KEA, PhosphoSite, phosphoELM; PMID 11742982, 12911626, 15328345]; PRKACA [HPRD, PhosphoSite, phosphoELM]; PRKX [HPRD, PhosphoSite, phosphoELM]; PRKY [HPRD, PhosphoSite, phosphoELM]
156. Phosphorylation at Thr367 by SGK1 [PhosphoSite, RLIMS-P, phosphoELM; PMID 15140763]; PRKACA [PhosphoSite, phosphoELM]; PRKX [PhosphoSite, phosphoELM]; PRKY [PhosphoSite, phosphoELM]; SGK2 [PhosphoSite, phosphoELM]; SGK3 [PhosphoSite, phosphoELM]
157. Phosphorylation at Thr383 by SGK1 [SIGNOR; PMID 12911626]
158. Phosphorylation at Ser428 by SGK1 [HPRD, KEA; PMID 11742982, 12911626, 18669648, 18691976, 18767875, 19413330, 19651622, 19664995, 20068231, 20166139, 20230923, 15328345]; SGK2 [KEA; PMID 11742982, 12911626, 15328345]; SGK3 [KEA; PMID 11742982, 12911626, 15328345]
159. Phosphorylation at Ser448 by SGK1 [HPRD, KEA, PhosphoSite, REACH, SIGNOR, dbPTM, phosphoELM; PMID 17570479, 15677482, 15328345, 18691976, 19413330]; PRKACA [HPRD, PhosphoSite, SIGNOR, phosphoELM; PMID 15328345]; PRKX [HPRD, PhosphoSite, phosphoELM]; PRKY [HPRD, PhosphoSite, phosphoELM]; SGK2 [HPRD, PhosphoSite, phosphoELM]; SGK3 [HPRD, PhosphoSite, phosphoELM]
160. Phosphorylation at Ser449 by WNK4 [dbPTM; PMID 18669648, 18691976, 20525693]; WNK1 [dbPTM; PMID 18669648, 18691976, 20525693]
161. Phosphorylation at Ser795 by PRKAG2 [PhosphoSite, SIGNOR; PMID 21501591]; PRKAG1 [PhosphoSite, SIGNOR; PMID 21501591]; PRKAG3 [PhosphoSite, SIGNOR; PMID 21501591]; PRKAA1 [PhosphoSite, SIGNOR; PMID 21501591]; PRKAB1 [PhosphoSite, SIGNOR; PMID 21501591]; PRKAB2 [PhosphoSite, SIGNOR; PMID 21501591]; PRKAA2 [PhosphoSite, SIGNOR; PMID 21501591]
162. Binding partners, no direction known: ARHGDIA [HPRD, SPIKE; PMID 16169070]; ARRDC3 [HINT, HuRI, IntAct, Lit-BM-17; PMID 23236378, 33961781, 38270169]; ENTREP1 [HINT, IntAct; PMID 33961781, 34927784]; LAPTM5 [HINT, HPRD, SPIKE; PMID 33961781, 15231748]; NDFIP2 [HINT, HPRD, Lit-BM-17; PMID 12050153, 33961781, 15252135, 19953087]; [this gene product] [BioGRID, HINT, HPRD, LMPID, Lit-BM-17, NetPath; PMID 19153599, 17719543, 18498246, 20064473, 20542005, 21396940, 22496338, 23695783, 25295397, 25527291, 26949039, 28972136, 30021006, 30587574, 34284061, 34294877, 35858421, 18656546, 15496141]; PRRG4 [HINT, IntAct; PMID 23873930, 33961781]; RNF11 [HPRD, SPIKE; PMID 15231748, 16189514]; SCNN1B [BioGRID, HINT, HPRD, LMPID, Lit-BM-17; PMID 15814530, 11244092, 16416336, 18322022, 18498246, 17502380, 15328345, 16844684, 19380724, 21765395]; SCNN1G [HINT, HPRD, LMPID, Lit-BM-17; PMID 11244092, 16416336, 18322022, 18498246, 17502380, 15328345, 16844684]; UBC [HINT, Lit-BM-17; PMID 20064473, 22496338, 23644597, 25752577, 28461335, 29964046, 19343052]; UBE2D2 [HINT, Lit-BM-17; PMID 20064473, 20542005, 22496338, 23695783, 27182664, 27932573, 28972136, 29643511, 33282879, 19953087]; UBE2E1 [HINT, HPRD; PMID 28972136, 33282879, 8576257]; UBE2K [BioGRID, HINT; PMID 17429078, 22496338]; UBE2L3 [HINT, HPRD; PMID 18498246, 23695783, 25527291, 25752577, 26949039, 27182664, 29643511, 30587574, 33282879, 35858421, 9575161, 8576257]; YWHAE [HINT, IntAct; PMID 35271311, 36931259]; YWHAG [HINT, IntAct, SPIKE; PMID 33961781, 34294877, 36931259, 20936779]; YWHAH [HINT, IntAct; PMID 15677482, 33961781, 34294877, 36931259]; YWHAZ [HINT, Lit-BM-17, SPIKE; PMID 35271311, 15161933, 20936779]

Intercellular roles and location: intracellular
SIGNOR pathways: Hippo Signaling
NetPath pathways: Thymic stromal lymphopoietin (TSLP); Transforming growth factor beta (TGF-beta) receptor
SignaLink pathways: TGF

Target: NEDD4L
Identifier: Q96PU5
Protein name: E3 ubiquitin-protein ligase NEDD4-like